Type: protein
Organism: Homo sapiens

Curated causal relations that act on it:
SMURF1 (E3 ubiquitin-protein ligase SMURF1) acts, with unknown effect, on [this protein] by ubiquitination.
  Evidence (PMID 20804422; in vitro): Recombinant proteins were used to profile substrate ubiquitination by the Smurf1 ubiquitin ligase on a global scale using protein microarrays. T Proteins ubiquitinated on the protein microarray were confirmed as potential substrates of the Smurf1 activity using an off chip in vitro ubiquitination assay.

Regulated entity: TOM1L2
Identifier: Q6ZVM7
Protein name: TOM1-like protein 2